MNXR109336: neopinone Delta8-Delta7-isomerase

Reaction: neopinone = codeinone
Mass and charge balanced.
EC numbers: 5.3.3.24 (neopinone isomerase)

The same reaction in each source database:
- KEGG R05125 (neopinone Delta8-Delta7-isomerase): Codeinone <=> Neopinone
- MetaCyc RXN-8150: neopinone <=> codeinone
- Rhea 75127: neopinone = codeinone
- ModelSEED rxn03474 (R05125): Codeinone = Neopinone
